RIM2 (SGD:S000000396)
Organism: Saccharomyces cerevisiae S288C
Type: Gene Ontology causal activity model

Annotated activities:
- RIM2 acts in pyrimidine nucleotide transport [PMID 16194150]
- RIM2 acts in metal ion transport [PMID 23800229]
- RIM2 acts in transmembrane transport [PMID 16194150]
- RIM2 has pyrimidine nucleotide transmembrane transporter activity [PMID 16194150]
Other statements:
- RIM2 (located in mitochondrion) [PMID 7891656]